glyoxylate(in) + sulfate(out) = glyoxylate(out) + sulfate(in)
Rhea reaction RHEA:75287

Left side:
- glyoxylate (inside): CHEBI:36655; formula C2HO3, charge -1; SMILES O=CC(=O)[O-]
- sulfate (outside): CHEBI:16189; formula O4S, charge -2; SMILES O=S(=O)([O-])[O-]
Right side:
- glyoxylate (outside): CHEBI:36655; formula C2HO3, charge -1; SMILES O=CC(=O)[O-]
- sulfate (inside): CHEBI:16189; formula O4S, charge -2; SMILES O=S(=O)([O-])[O-]
Reaction SMILES (left to right): [H]C(=O)C(=O)[O-].O=S(=O)([O-])[O-]>>[H]C(=O)C(=O)[O-].O=S(=O)([O-])[O-]
Status: approved, transport across a membrane, chemically balanced.

Literature: PMID:21093948
